A lipid-related gene of Rattus norvegicus (LIPID MAPS Proteome Database).

EC Number: 1.3.1.22
Summary: catalyzes the conversion of testosterone to dihydrotestosterone; required for male sex differentiation [RGD, Feb 2006]
Biophysicochemical Properties: pH dependence: Optimally active at alkaline pHs.;
Catalytic Activity: A 3-oxo-5-alpha-steroid + NADP(+) = a 3-oxo- Delta(4)-steroid + NADPH.
Function: Converts testosterone into 5-alpha-dihydrotestosterone and progesterone or corticosterone into their corresponding 5- alpha-3-oxosteroids. It plays a central role in sexual differentiation and androgen physiology.
Induction: Its expression is regulated by androgens such as testosterone.
Similarity: Belongs to the steroid 5-alpha reductase family
Subcellular Location: Microsome membrane; Multi-pass membrane protein. Endoplasmic reticulum membrane ; Multi-pass membrane protein .
Tissue Specificity: Liver and prostate (at a low level).
KEGG pathways: Steroid hormone biosynthesis
Reactome pathways: Androgen biosynthesis; Metabolism; Metabolism of lipids and lipoproteins; Metabolism of steroid hormones and vitamin D
GO function: 3-oxo-5-alpha-steroid 4-dehydrogenase activity (ISS); amide binding (IDA); cholestenone 5-alpha-reductase activity (IEA); NADPH binding (IDA)
GO process: androgen biosynthetic process (IDA); androgen metabolic process (IDA); bone development (IEP); cell differentiation (IEA); cellular response to cAMP (IEP); cellular response to dexamethasone stimulus (IEP); cellular response to epinephrine stimulus (IEP); cellular response to estradiol stimulus (IEP); cellular response to growth factor stimulus (IEP); cellular response to insulin stimulus (IEP); cellular response to organic cyclic compound (IEP); cellular response to starvation (IEP); cellular response to testosterone stimulus (IEP); cerebral cortex development (IEP); circadian sleep/wake cycle, REM sleep (IEP); diterpenoid metabolic process (IEP); female genitalia development (IEP); hippocampus development (IEP); hypothalamus development (IEP); liver development (IEP); male genitalia development (IEP); male gonad development (IEP); male sex differentiation (TAS); pituitary gland development (IEP); progesterone metabolic process (IDA); response to drug (IMP); response to estradiol (IEP); response to estrogen (IEP); response to follicle-stimulating hormone (IEP); response to fungicide (IEP); response to growth hormone (IEP); response to muscle activity (IEP); response to organic cyclic compound (IEP); response to testosterone (IEP); serotonin metabolic process (IEP); spinal cord development (IEP); steroid biosynthetic process (IDA); thalamus development (IEP); urogenital system development (IEP)
GO component: cell body fiber (IDA); cytoplasm (IDA); endoplasmic reticulum (IEA); integral component of membrane (IEA); intracellular membrane-bounded organelle (IDA); myelin sheath (IDA); neuronal cell body (IDA); perinuclear region of cytoplasm (IDA)
Domains: 3-oxo-5-alpha-steroid 4-dehydrogenase; 3-oxo-5-alpha-steroid 4-dehydrogenase, C-terminal

The entry described above is Srd5a1, steroid-5-alpha-reductase, alpha polypeptide 1 (3-oxo-5 alpha-steroid delta 4-dehydrogenase alpha 1) (Rattus norvegicus).